Protein: Dlgap1 (DLG associated protein 1)
Species: Rattus norvegicus
Database: PhosphoSitePlus regulatory sites
Protein type: Cytoskeletal
UniProt: P97836

Modified sites with a known effect (1):
- S77 phosphorylation: FPRRHYTsQQELKDE | function: protein degradation; ubiquitination | process: cytoskeletal reorganization | PMID 21829588
